SynGO synapse annotation of Ap2s1
Organism: Rattus norvegicus
Type: Gene Ontology causal activity model
Rationale: In figure 2 The authors prepare synaptosomes (nerve terminals) that they treat with GTPgammaS to trap endocytic vesicles. They then use immunogold with an antibody against AP-2 alpha adaptin to demonstrate the protein at endocytic sites. 04/10/2018 Pim The AP-2 adaptin is used a P_ref (reference protein) for protein complex based NAS annotation: rule: NAS_CPLX_1 rationale: The AP2 clathrin adapter is generally accepted to be a heterotetramer with subunit composition (AP2A1 OR AP2A2), AP2M1, AP2B1, AP2S1. Note that two gene paralogs are known for the alpha subunit (AP2A). Using an antibody against the AP2A subunit the AP2 complex is shown to be localized to the 'extrinsic component of presynaptic endocytic zone membrane (GO:0098894)'. Transfer of this annotation to the obligatory AP2M1, AP2B1 and AP2S1 subunits is trivial based on the established protein composition of the AP2 complex. P_ref CC: [rat Ap2a1 OR rat Ap2a2] SynGO ID 2541 (PMID:8682861, immunoEM) Note: this annotation was not accepted since data was not specific at gene paralog level. P_inf CC: [AP2S1_MOUSE] SynGO ID 3937 (PMID:25211037, proteomics) Complex membership: AP2S1 protein is a fixed member of the AP2 clathrin adapter: - Shown in crystal structure (PMID:26960121, see Fig.1+2). Literal excerpt: "AP2 is a large (300kDa) heterotetrameric complex comprising large α and β2 subunits, a medium μ2 subunit and a small σ2 subunit.". Experimental description: From the methods, "Synaptosomal fractions (P2) were prepared from rat brain homogenates as described (Huttner et al., 1983)".
Gene products: Ap2s1

Annotated activities:
1. activity of Ap2s1 [PMID 8682861]
   occurs in: extrinsic component of presynaptic endocytic zone membrane (part of brain) [PMID 8682861]